# NADPH---cytochrome-c2 reductase
EC 1.6.2.5
Class: Oxidoreductases > Acting on NADH or NADPH > With a heme protein as acceptor
Systematic name: NADPH:ferricytochrome-c2 oxidoreductase
Also called: cytochrome c2 reductase (reduced nicotinamide adenine dinucleotide phosphate); cytochrome c2 reductase (reduced nicotinamide adinine dinucleotide phosphate, NADPH)

## Reaction
NADPH + 2 ferricytochrome c2 = NADP+ + H+ + 2 ferrocytochrome c2

## Reactions in KEGG
NADPH + 2 Ferricytochrome c2 <=> NADP+ + 2 Ferrocytochrome c2 + H+ (R00108)

## Substrates
NADPH; ferricytochrome c2

## Products
NADP+; H+; ferrocytochrome c2

## Comment
A flavoprotein (FAD).

## History
EC 1.6.2.5 created 1972

## References
Sabo DJ and Orlando JA. Isolation, purification, and some properties of reduced nicotinamide adenine dinucleotide phosphate-cytochrome C2 reductase from Rhodopseudomonas spheroides. J Biol Chem 243:3742-9 (1968) PMID:4385431
